Organism: Marinobacter nauticus (strain ATCC 700491 / DSM 11845 / VT8) (Marinobacter aquaeolei)

Member: Acyl carrier protein, gene acpP (Maqu_1866), UniProt A1U1S9
  Location: Cytoplasm
  Function: Carrier of the growing fatty acid chain in fatty acid biosynthesis.
  Evidence for the pathway: by sequence model
Member: Beta-ketoacyl-[acyl-carrier-protein] synthase III, gene fabH (Maqu_1374), UniProt A1U0E3, EC 2.3.1.180
  malonyl-[ACP] + acetyl-CoA + H(+) = 3-oxobutanoyl-[ACP] + CO2 + CoA [RHEA:12080]
  Location: Cytoplasm
  Evidence for the pathway: by sequence model

Pathway: fatty acid biosynthesis (lipid metabolism) in Marinobacter nauticus (strain ATCC 700491 / DSM 11845 / VT8) (Marinobacter aquaeolei).
